MNXR180185: TR_met1043_c_r

Reaction: Lecithin (MNXM1107699) [side 1] = Lecithin (MNXM1107699) [side 2]
Mass and charge balanced. Transport between compartments.
Compounds:
- Lecithin (MNXM1107699; seedM:cpd11624), C10H18NO8P*2, charge 0, SMILES [*]C(=O)OCC(COP(=O)([O-])OCC[N+](C)(C)C)OC([*])=O

The same reaction in each source database:
- ModelSEED rxn32547 (TR_met1043_c_r): Lecithin [inside] = Lecithin [outside]
- ModelSEED rxn32548 (TR_met1043_c_v): Lecithin [inside] = Lecithin [outside]
- ModelSEED rxn32551 (TR_met1043_c_p): Lecithin [inside] = Lecithin [outside]
